SynGO synapse annotation of Rps28
GO-CAM causal activity model. Organism: Mus musculus.
Rationale: Suppl. Table S1 row 3512. Experimental description: "In-depth protein profiling of the postsynaptic density from mouse hippocampus using data-independent acquisition proteomics."
Gene products: Rps28

Annotated activities:
1. activity of Rps28 [cell fractionation, mass spectrometry: PMID 25211037]
   occurs in: synapse (part of hippocampal formation) [PMID 25211037]